# High-throughput cluster 76
Organism: Saccharomyces cerevisiae S288C
Source: YHTP2008, clusters from affinity purification and mass spectrometry

Subunits:
AHA1
GCN1
GCN20
LYS12
MSN5

Related known complex: cytosolic ribosome